# CGS 7181
KEGG compound C13836

Properties:
Formula: C20H17F3N2O4
Exact mass: 406.114
Mol weight: 406.3552

Cross-references:
PubChem: 854081
ChEBI: 34601
NIKKAJI: J895.809B
